Causal activity model. Organism: Danio rerio.

1. activity of exoc7 [PMID 32103185]
   part of: telencephalon development [PMID 32103185]

Gene products: exoc7

Model: enabled by exoc7 Drer